NAD+ + (R)-Lactic acid = NADH + Pyruvic acid ( Pyruvate metabolism )

Organism: Homo sapiens
Source: INOH (Pathway Commons 12) MI0025748

Steps:

Step 1: Oxidation/reduction
Reaction: (R)-Lactic acid + NAD+ <=> NADH + Pyruvic acid
Compartment: cell
Catalysed by: LDHD
Follows, from another pathway: NAD+ + (S)-Malic acid = NADH + Pyruvic acid + CO2 ( Pyruvate metabolism ); NAD+ + (S)-Lactic acid = NADH + Pyruvic acid ( Pyruvate metabolism )

Genes (1): LDHD